Reactions with no subsystem in Homo sapiens (part 8 of 8)
Subsystem of Bordbar2011_MultiTissueType_MetabolicNetwork (BioModels MODEL1111070003), a genome-scale metabolic model of Homo sapiens. It holds 1446 reactions.

1247. carnitine octadecatrienoyltransferase (C18:3Crn, n3), mitochondrial
   L-Carnitine + "octadecatrienoyl-CoA (C18:3CoA, n-3)" <=> CoA + "octadecatrienoyl carnitine (C18:3Crn, n3)"  (myocyte_mitochondrion)

1248. carnitine octadecanoyltransferase (C18:0Crn), mitochondria
   CoA + Stearoylcarnitine (C18:0Crn) <=> L-Carnitine + Stearyl-CoA (n-C18:0CoA)  (myocyte_mitochondrion)

1249. carnitine pentadecanoyltransferase (C15:0Crn), mitochondria
   CoA + pentadecanoylcarnitine (C15:0Crn) <=> L-Carnitine + pentadecanoyl-CoA (C15:0CoA)  (myocyte_mitochondrion)

1250. carnitine palmitoyltransferase (C16:0Crn), mitochondrial
   CoA + L-Palmitoylcarnitine (C16:0Crn) <=> L-Carnitine + Palmitoyl-CoA (n-C16:0CoA)  (myocyte_mitochondrion)

1251. carnitine tetradecanoyltransferase (C14:0Crn, mitochondria
   CoA + tetradecanoylcarnitine (C14:0Crn) <=> L-Carnitine + Tetradecanoyl-CoA (n-C14:0CoA)  (myocyte_mitochondrion)

1252. carnitine O-aceyltransferase, mitochondrial
   O-Acetylcarnitine + CoA <=> Acetyl-CoA + L-Carnitine  (myocyte_mitochondrion)

1253. acetyl-CoA hydrolase, mitochondrial
   Acetyl-CoA + H2O => Acetate + CoA + H+  (myocyte_mitochondrion)

1254. acetyl-CoA synthetase
   Acetate + ATP + CoA => Acetyl-CoA + AMP + Diphosphate  (myocyte_mitochondrion)

1255. citrate synthase
   Acetyl-CoA + H2O + Oxaloacetate => Citrate + CoA + H+  (myocyte_mitochondrion)

1256. Aconitate hydratase
   Citrate <=> Isocitrate  (myocyte_mitochondrion)

1257. Isocitrate dehydrogenase (NAD+)
   Isocitrate + NAD+ => 2-Oxoglutarate + CO2 + NADH  (myocyte_mitochondrion)

1258. saccharopine dehydrogenase (NADP, L-lysine-forming), mitochondrial
   2-Oxoglutarate + H+ + L-Lysine + NADPH => H2O + L-Saccharopine + NADP+  (myocyte_mitochondrion)

1259. Isocitrate dehydrogenase (NADP+)
   Isocitrate + NADP+ => 2-Oxoglutarate + CO2 + NADPH  (myocyte_mitochondrion)

1260. glycine C-acetyltransferase, mitochondrial
   Acetyl-CoA + Glycine <=> L-2-Amino-3-oxobutanoate + CoA  (myocyte_mitochondrion)

1261. L-2-amino-3-oxobutanoate decarboxylation, mitochondrial
   L-2-Amino-3-oxobutanoate + H+ => Aminoacetone + CO2  (myocyte_mitochondrion)

1262. Beta oxidation of long chain fatty acid
   CoA + FAD + H2O + NAD+ + Tetradecanoyl-CoA (n-C14:0CoA) => Acetyl-CoA + Dodecanoyl-CoA (n-C12:0CoA) + FADH2 + H+ + NADH  (myocyte_mitochondrion)

1263. Beta oxidation of fatty acid
   CoA + Dodecanoyl-CoA (n-C12:0CoA) + FAD + H2O + NAD+ => Acetyl-CoA + Decanoyl-CoA (C10:0CoA) + FADH2 + H+ + NADH  (myocyte_mitochondrion)

1264. Beta oxidation of fatty acid
   CoA + Decanoyl-CoA (C10:0CoA) + FAD + H2O + NAD+ => Acetyl-CoA + FADH2 + H+ + NADH + Octanoyl-CoA (C8:0CoA)  (myocyte_mitochondrion)

1265. Beta oxidation of fatty acid
   CoA + FAD + H2O + NAD+ + Octanoyl-CoA (C8:0CoA) => Acetyl-CoA + FADH2 + H+ + Hexanoyl-CoA (C6:0CoA) + NADH  (myocyte_mitochondrion)

1266. Beta oxidation of fatty acid
   CoA + FAD + H2O + Hexanoyl-CoA (C6:0CoA) + NAD+ => Acetyl-CoA + Butanoyl-CoA (C4:0CoA) + FADH2 + H+ + NADH  (myocyte_mitochondrion)

1267. Beta oxidation of fatty acid
   Butanoyl-CoA (C4:0CoA) + CoA + FAD + H2O + NAD+ => 2 Acetyl-CoA + FADH2 + H+ + NADH  (myocyte_mitochondrion)

1268. Beta oxidation of long chain fatty acid
   CoA + FAD + H2O + NAD+ + Palmitoyl-CoA (n-C16:0CoA) => Acetyl-CoA + FADH2 + H+ + NADH + Tetradecanoyl-CoA (n-C14:0CoA)  (myocyte_mitochondrion)

1269. Beta oxidation of odd chain fatty acid
   CoA + FAD + H2O + NAD+ + pentadecanoyl-CoA (C15:0CoA) => Acetyl-CoA + FADH2 + H+ + NADH + tridecanoyl-CoA (C13:0CoA)  (myocyte_mitochondrion)

1270. Beta oxidation of odd chain fatty acid
   CoA + FAD + H2O + NAD+ + tridecanoyl-CoA (C13:0CoA) => Acetyl-CoA + endecanoyl-CoA (C11:0CoA) + FADH2 + H+ + NADH  (myocyte_mitochondrion)

1271. Beta oxidation of odd chain fatty acid
   CoA + endecanoyl-CoA (C11:0CoA) + FAD + H2O + NAD+ => Acetyl-CoA + FADH2 + H+ + NADH + nonanoyl-CoA (C9:0CoA)  (myocyte_mitochondrion)

1272. Beta oxidation of odd chain fatty acid
   CoA + FAD + H2O + NAD+ + nonanoyl-CoA (C9:0CoA) => Acetyl-CoA + FADH2 + H+ + heptanoyl-CoA (C7:0CoA) + NADH  (myocyte_mitochondrion)

1273. Beta oxidation of odd chain fatty acid
   CoA + FAD + H2O + heptanoyl-CoA (C7:0CoA) + NAD+ => Acetyl-CoA + FADH2 + H+ + NADH + Pentanoyl-CoA (C5:0CoA)  (myocyte_mitochondrion)

1274. Beta oxidation of odd chain fatty acid
   CoA + FAD + H2O + NAD+ + Pentanoyl-CoA (C5:0CoA) => Acetyl-CoA + FADH2 + H+ + NADH + Propanoyl-CoA (C3:0CoA)  (myocyte_mitochondrion)

1275. propionyl-CoA synthetase, mitochondrial
   ATP + CoA + Propionate <=> AMP + Propanoyl-CoA (C3:0CoA) + Diphosphate  (myocyte_mitochondrion)

1276. Beta oxidation of long chain fatty acid
   CoA + FAD + H2O + NAD+ + Stearyl-CoA (n-C18:0CoA) => Acetyl-CoA + FADH2 + H+ + NADH + Palmitoyl-CoA (n-C16:0CoA)  (myocyte_mitochondrion)

1277. non-enzymatic reaction, mitochondrial
   H2O + 3-Sulfinylpyruvate => 2 H+ + Pyruvate + Sulfite  (myocyte_mitochondrion)

1278. D-lactate dehydrogenase
   D-Lactate + NAD+ <=> H+ + NADH + Pyruvate  (myocyte_mitochondrion)

1279. malic enzyme (NADP)
   L-Malate + NADP+ <=> CO2 + NADPH + Pyruvate  (myocyte_mitochondrion)

1280. pyruvate carboxylase, mitochondrial
   ATP + Bicarbonate + Pyruvate => ADP + H+ + Oxaloacetate + Phosphate  (myocyte_mitochondrion)

1281. Phosphoenolpyruvate carboxykinase (GTP), mitochondrial
   GTP + Oxaloacetate => CO2 + GDP + Phosphoenolpyruvate  (myocyte_mitochondrion)

1282. pyruvate dehydrogenase, mitochondrial
   CoA + NAD+ + Pyruvate => Acetyl-CoA + CO2 + NADH  (myocyte_mitochondrion)

1283. succinate-semialdehyde dehydrogenase, mitochondrial
   H2O + NAD+ + Succinic semialdehyde => 2 H+ + NADH + Succinate  (myocyte_mitochondrion)

1284. malic enzyme (NAD), mitochondrial
   L-Malate + NAD+ => CO2 + NADH + Pyruvate  (myocyte_mitochondrion)

1285. alcohol dehydrogenase, forward rxn (ethanol -> acetaldehyde)
   Ethanol + NAD+ => Acetaldehyde + H+ + NADH  (myocyte_cytosol)

1286. alcohol dehydrogenase (ethanol, NADP), forward reaction
   Ethanol + NADP+ => Acetaldehyde + H+ + NADPH  (myocyte_cytosol)

1287. aldehyde oxidase
   H2O + (S)-Methylmalonate semialdehyde + O2 => H+ + Hydrogen peroxide + Methylmalonate  (myocyte_cytosol)

1288. Adenosine monophosphate deaminase
   AMP + H+ + H2O => IMP + Ammonium  (myocyte_cytosol)

1289. arginine decarboxylase (m)
   L-Arginine + H+ => Agmatine + CO2  (myocyte_mitochondrion)

1290. agmatinase (m)
   Agmatine + H2O => Putrescine + Urea  (myocyte_mitochondrion)

1291. arginase (m)
   L-Arginine + H2O => L-Ornithine + Urea  (myocyte_mitochondrion)

1292. ornithine carbamoyltransferase, mitochondrial
   Carbamoyl phosphate + L-Ornithine <=> L-Citrulline + H+ + Phosphate  (myocyte_mitochondrion)

1293. aldehyde reductase (sorbitol: R01787)
   D-Glucose + H+ + NADPH <=> NADP+ + D-Sorbitol  (myocyte_cytosol)

1294. D-sorbitol dehydrogenase (R)
   NAD+ + D-Sorbitol <=> D-Fructose + H+ + NADH  (myocyte_cytosol)

1295. fructokinase
   ATP + D-Fructose => ADP + D-Fructose 6-phosphate + H+  (myocyte_cytosol)

1296. ATP maintenance requirment
   ATP + H2O => ADP + H+ + Phosphate  (myocyte_cytosol)

1297. catalase
   2 Hydrogen peroxide => 2 H2O + O2  (myocyte_cytosol)

1298. catalase, mitochondrial
   2 Hydrogen peroxide => 2 H2O + O2  (myocyte_mitochondrion)

1299. carbamoyl-phosphate synthase (ammonia)
   2 ATP + CO2 + H2O + Ammonium => 2 ADP + Carbamoyl phosphate + 3 H+ + Phosphate  (myocyte_mitochondrion)

1300. Choline kinase
   ATP + Choline => ADP + Choline phosphate + H+  (myocyte_cytosol)

1301. Citrate lyase (ATP-requiring)
   ATP + Citrate + CoA => Acetyl-CoA + ADP + Oxaloacetate + Phosphate  (myocyte_cytosol)

1302. creatine kinase, mitochondrial
   ATP + Creatine <=> ADP + Phosphocreatine  (myocyte_mitochondrion)

1303. cytidylate kinase (CMP), mitochondrial
   ATP + CMP <=> ADP + CDP  (myocyte_mitochondrion)

1304. nucleoside-diphosphate kinase (ATP:CDP), mitochondrial
   ATP + CDP <=> ADP + CTP  (myocyte_mitochondrion)

1305. CDP-Diacylglycerol synthetase, updated human myocyte
   CTP + H+ + 0.001 "Phosphatidate, Human Myocyte" <=> 0.001 "CDPdiacylglycerol, human myocyte" + Diphosphate  (myocyte_mitochondrion)

1306. CDP-diacylglycerol--serine O-phosphatidyltransferase, mitochondrial, human myocyte
   0.001 "CDPdiacylglycerol, human myocyte" + sn-Glycerol 3-phosphate <=> CMP + H+ + 0.001 "Phosphatidylglycerophosphate, human myocyte"  (myocyte_mitochondrion)

1307. phosphatidylglycerol phosphate phosphatase A, mitochondrial, human myocyte
   H2O + 0.001 "Phosphatidylglycerophosphate, human myocyte" => 0.001 "phosphatidylglycerol, Human Myocyte" + Phosphate  (myocyte_mitochondrion)

1308. cardiolipin synthase, mitochondrial, myocyte
   0.001 "CDPdiacylglycerol, human myocyte" + 0.001 "phosphatidylglycerol, Human Myocyte" => 0.001 "cardiolipin, myocyte" + CMP + H+  (myocyte_mitochondrion)

1309. dimethylallyltranstransferase
   Dimethylallyl diphosphate + Isopentenyl diphosphate => Geranyl diphosphate + Diphosphate  (myocyte_cytosol)

1310. geranyltranstransferase
   Geranyl diphosphate + Isopentenyl diphosphate => Farnesyl diphosphate + Diphosphate  (myocyte_cytosol)

1311. Beta oxidation of fatty acid
   7 CoA + 6 FAD + 7 H2O + "hexadecenoyl-CoA (C16:1CoA, n-7)" + 7 NAD+ => 8 Acetyl-CoA + 6 FADH2 + 7 H+ + 7 NADH  (myocyte_mitochondrion)

1312. Beta oxidation of odd chain fatty acid
   CoA + FAD + H2O + heptadecanoyl CoA (C17:0CoA) + NAD+ => Acetyl-CoA + FADH2 + H+ + NADH + pentadecanoyl-CoA (C15:0CoA)  (myocyte_mitochondrion)

1313. Beta oxidation of fatty acid
   8 CoA + 7 FAD + 8 H2O + 8 NAD+ + "octadecenoyl-CoA (C18:1CoA, n-9)" => 9 Acetyl-CoA + 7 FADH2 + 8 H+ + 8 NADH  (myocyte_mitochondrion)

1314. Beta oxidation of fatty acid
   8 CoA + 6 FAD + 8 H2O + 8 NAD+ + "octadecadienoyl-CoA (C18:2CoA, n-6)" => 9 Acetyl-CoA + 6 FADH2 + 8 H+ + 8 NADH  (myocyte_mitochondrion)

1315. Beta oxidation of fatty acid
   8 CoA + 5 FAD + 8 H2O + 8 NAD+ + "octadecatrienoyl-CoA (C18:3CoA, n-3)" => 9 Acetyl-CoA + 5 FADH2 + 8 H+ + 8 NADH  (myocyte_mitochondrion)

1316. Beta oxidation of fatty acid
   9 CoA + "eicosatrienoyl-CoA (C20:3CoA, n-6)" + 6 FAD + 9 H2O + 9 NAD+ => 10 Acetyl-CoA + 6 FADH2 + 9 H+ + 9 NADH  (myocyte_mitochondrion)

1317. Beta oxidation of fatty acid
   9 CoA + "eicosatetraenoyl-CoA (C20:4CoA, n-6)" + 5 FAD + 9 H2O + 9 NAD+ => 10 Acetyl-CoA + 5 FADH2 + 9 H+ + 9 NADH  (myocyte_mitochondrion)

1318. Beta oxidation of fatty acid
   9 CoA + "eicosapentaenoyl-CoA (C20:5CoA, n-3)" + 4 FAD + 9 H2O + 9 NAD+ => 10 Acetyl-CoA + 4 FADH2 + 9 H+ + 9 NADH  (myocyte_mitochondrion)

1319. Beta oxidation of fatty acid
   10 CoA + "docosapentaenoyl-CoA (C22:5CoA, n-3)" + 5 FAD + 10 H2O + 10 NAD+ => 11 Acetyl-CoA + 5 FADH2 + 10 H+ + 10 NADH  (myocyte_mitochondrion)

1320. Beta oxidation of fatty acid
   10 CoA + "docosahexaenoyl-CoA (C22:6CoA, n-3)" + 4 FAD + 10 H2O + 10 NAD+ => 11 Acetyl-CoA + 4 FADH2 + 10 H+ + 10 NADH  (myocyte_mitochondrion)

1321. Ferrochelatase, mitochondrial
   Fe2+ + Protoporphyrin => H+ + Protoheme  (myocyte_mitochondrion)

1322. formate-tetrahydrofolate ligase, mitochondrial
   ATP + Formate + "5,6,7,8-Tetrahydrofolate" <=> 10-Formyltetrahydrofolate + ADP + Phosphate  (myocyte_mitochondrion)

1323. methenyltetrahydrofolate cyclohydrolase, mitochondrial
   H2O + "5,10-Methenyltetrahydrofolate" <=> 10-Formyltetrahydrofolate + H+  (myocyte_mitochondrion)

1324. L-glutamate 5-semialdehyde dehydratase (spontaneous)
   L-Glutamate 5-semialdehyde <=> 1-Pyrroline-5-carboxylate + H+ + H2O  (myocyte_cytosol)

1325. pyrroline-5-carboxylate reductase
   1-Pyrroline-5-carboxylate + 2 H+ + NADH => NAD+ + L-Proline  (myocyte_cytosol)

1326. pyrroline-5-carboxylate reductase
   1-Pyrroline-5-carboxylate + 2 H+ + NADPH => NADP+ + L-Proline  (myocyte_cytosol)

1327. glucose-6-phosphatase
   D-Glucose 6-phosphate + H2O => D-Glucose + Phosphate  (myocyte_endoplasmic_reticulum)

1328. glucose 6-phosphate dehydrogenase, endoplasmic reticulum
   D-Glucose 6-phosphate + NADP+ => "6-phospho-D-glucono-1,5-lactone" + H+ + NADPH  (myocyte_endoplasmic_reticulum)

1329. 6-phosphogluconolactonase, endoplasmic reticulum
   "6-phospho-D-glucono-1,5-lactone" + H2O => 6-Phospho-D-gluconate + H+  (myocyte_endoplasmic_reticulum)

1330. phosphogluconate dehydrogenase, endoplasmic reticulum
   6-Phospho-D-gluconate + NADP+ => CO2 + NADPH + D-Ribulose 5-phosphate  (myocyte_endoplasmic_reticulum)

1331. ribulose 5-phosphate 3-epimerase, endoplasmic reticulum
   D-Ribulose 5-phosphate <=> D-Xylulose 5-phosphate  (myocyte_endoplasmic_reticulum)

1332. transketolase, endoplasmic reticulum
   alpha-D-Ribose 5-phosphate + D-Xylulose 5-phosphate <=> Glyceraldehyde 3-phosphate + Sedoheptulose 7-phosphate  (myocyte_endoplasmic_reticulum)

1333. transaldolase, endoplasmic reticulum
   Glyceraldehyde 3-phosphate + Sedoheptulose 7-phosphate <=> D-Erythrose 4-phosphate + D-Fructose 6-phosphate  (myocyte_endoplasmic_reticulum)

1334. transketolase, endoplasmic reticulum
   D-Erythrose 4-phosphate + D-Xylulose 5-phosphate <=> D-Fructose 6-phosphate + Glyceraldehyde 3-phosphate  (myocyte_endoplasmic_reticulum)

1335. ribose-5-phosphate isomerase, endoplasmic reticulum
   alpha-D-Ribose 5-phosphate <=> D-Ribulose 5-phosphate  (myocyte_endoplasmic_reticulum)

1336. glutaminase, mitochondrial
   L-Glutamine + H2O => L-Glutamate + Ammonium  (myocyte_mitochondrion)

1337. GTP cyclohydrolase I
   GTP + H2O => "2-Amino-4-hydroxy-6-(erythro-1,2,3-trihydroxypropyl)dihydropteridine triphosphate" + Formate + H+  (myocyte_cytosol)

1338. 6-pyruvoyltetrahydropterin synthase
   "2-Amino-4-hydroxy-6-(erythro-1,2,3-trihydroxypropyl)dihydropteridine triphosphate" => "6-Pyruvoyl-5,6,7,8-tetrahydropterin" + Inorganic triphosphate  (myocyte_cytosol)

1339. sepiapterin reductase, reversible
   "6-Pyruvoyl-5,6,7,8-tetrahydropterin" + 2 H+ + 2 NADPH <=> 2 NADP+ + Tetrahydrobiopterin  (myocyte_cytosol)

1340. dihydropteridine reductase
   "6,7-Dihydrobiopterin" + H+ + NADH <=> NAD+ + Tetrahydrobiopterin  (myocyte_cytosol)

1341. phenylalanine 4-monooxygenase
   O2 + L-Phenylalanine + Tetrahydrobiopterin => "6,7-Dihydrobiopterin" + H2O + L-Tyrosine  (myocyte_cytosol)

1342. tyrosine 3-monooxygenase
   O2 + Tetrahydrobiopterin + L-Tyrosine => "6,7-Dihydrobiopterin" + H2O + "3,4-Dihydroxy-L-phenylalanine"  (myocyte_cytosol)

1343. inorganic triphosphatase
   H2O + Inorganic triphosphate => H+ + Phosphate + Diphosphate  (myocyte_cytosol)

1344. guanylate cyclase
   GTP => "3',5'-Cyclic GMP" + Diphosphate  (myocyte_cytosol)

1345. 3',5'-cyclic-nucleotide phosphodiesterase
   "3',5'-Cyclic GMP" + H2O => GMP + H+  (myocyte_cytosol)

1346. carbonate dehydratase (HCO3 equilibration reaction)
   CO2 + H2O <=> H+ + Bicarbonate  (myocyte_cytosol)

1347. HCO3 equilibration reaction, mitochondrial
   CO2 + H2O <=> H+ + Bicarbonate  (myocyte_mitochondrion)

1348. hexokinase (D-glucose:ATP)
   ATP + D-Glucose => ADP + D-Glucose 6-phosphate + H+  (myocyte_cytosol)

1349. glucose 6-phosphate dehydrogenase
   D-Glucose 6-phosphate + NADP+ <=> "6-phospho-D-glucono-1,5-lactone" + H+ + NADPH  (myocyte_cytosol)

1350. 6-phosphogluconolactonase
   "6-phospho-D-glucono-1,5-lactone" + H2O => 6-Phospho-D-gluconate + H+  (myocyte_cytosol)

1351. phosphogluconate dehydrogenase
   6-Phospho-D-gluconate + NADP+ => CO2 + NADPH + D-Ribulose 5-phosphate  (myocyte_cytosol)

1352. ribulose 5-phosphate 3-epimerase
   D-Ribulose 5-phosphate <=> D-Xylulose 5-phosphate  (myocyte_cytosol)

1353. ribose-5-phosphate isomerase
   alpha-D-Ribose 5-phosphate <=> D-Ribulose 5-phosphate  (myocyte_cytosol)

1354. myo-Inositol-1-phosphate synthase
   D-Glucose 6-phosphate => 1D-myo-Inositol 1-phosphate  (myocyte_cytosol)

1355. myo-inositol 1-phosphatase
   H2O + 1D-myo-Inositol 1-phosphate => myo-Inositol + Phosphate  (myocyte_cytosol)

1356. phosphoglucomutase
   D-Glucose 1-phosphate <=> D-Glucose 6-phosphate  (myocyte_cytosol)

1357. hexokinase (D-mannose:ATP)
   ATP + D-Mannose => ADP + H+ + D-Mannose 6-phosphate  (myocyte_cytosol)

1358. histidase
   L-Histidine <=> Ammonium + Urocanate  (myocyte_cytosol)

1359. urocanase
   H2O + Urocanate => 4-Imidazolone-5-propanoate  (myocyte_cytosol)

1360. imidazolonepropionase
   4-Imidazolone-5-propanoate + H2O => N-Formimidoyl-L-glutamate  (myocyte_cytosol)

1361. mevalonate kinase (atp)
   ATP + (R)-Mevalonate => (R)-5-Phosphomevalonate + ADP + H+  (myocyte_peroxisome)

1362. phosphomevalonate kinase, reversible, peroxisome
   (R)-5-Phosphomevalonate + ATP <=> (R)-5-Diphosphomevalonate + ADP  (myocyte_peroxisome)

1363. diphosphomevalonate decarboxylase
   (R)-5-Diphosphomevalonate + ATP => ADP + CO2 + Isopentenyl diphosphate + Phosphate  (myocyte_peroxisome)

1364. isopentenyl-diphosphate D-isomerase, peroxisomal
   Isopentenyl diphosphate <=> Dimethylallyl diphosphate  (myocyte_peroxisome)

1365. nucleoside-diphosphate kinase (ATP:GDP)
   ATP + GDP <=> ADP + GTP  (myocyte_cytosol)

1366. nucleoside-diphosphate kinase (ATP:GDP)
   ATP + GDP <=> ADP + GTP  (myocyte_mitochondrion)

1367. nucleoside-diphosphate kinase (ATP:UDP)
   ATP + UDP <=> ADP + UTP  (myocyte_cytosol)

1368. CTP synthase (NH3)
   ATP + Ammonium + UTP => ADP + CTP + 2 H+ + Phosphate  (myocyte_cytosol)

1369. UTP-glucose-1-phosphate uridylyltransferase
   D-Glucose 1-phosphate + H+ + UTP <=> Diphosphate + UDPglucose  (myocyte_cytosol)

1370. glycogen synthase (UDPGlc)
   UDPglucose => glycogen + H+ + UDP  (myocyte_cytosol)

1371. glycogen phosphorylase
   glycogen + Phosphate => D-Glucose 1-phosphate  (myocyte_cytosol)

1372. 5'-nucleotidase (CMP)
   CMP + H2O => Cytidine + Phosphate  (myocyte_cytosol)

1373. cytidine deaminase
   Cytidine + H+ + H2O => Ammonium + Uridine  (myocyte_cytosol)

1374. uridine kinase (ATP:Uridine)
   ATP + Uridine => ADP + H+ + UMP  (myocyte_cytosol)

1375. 5'-nucleotidase (UMP)
   H2O + UMP => Phosphate + Uridine  (myocyte_cytosol)

1376. uridine kinase (GTP:Uridine)
   GTP + Uridine => GDP + H+ + UMP  (myocyte_cytosol)

1377. UMP kinase
   ATP + UMP <=> ADP + UDP  (myocyte_cytosol)

1378. cytidine kinase (ATP)
   ATP + Cytidine => ADP + CMP + H+  (myocyte_cytosol)

1379. 5'-nucleotidase (AMP)
   AMP + H2O => Adenosine + Phosphate  (myocyte_cytosol)

1380. Nucleoside triphosphate pyrophosphorylase (atp)
   ATP + H2O => AMP + H+ + Diphosphate  (myocyte_mitochondrion)

1381. orotidine-5'-phosphate decarboxylase
   H+ + Orotidine 5'-phosphate => CO2 + UMP  (myocyte_cytosol)

1382. orotate phosphoribosyltransferase
   Orotidine 5'-phosphate + Diphosphate <=> Orotate + 5-Phospho-alpha-D-ribose 1-diphosphate  (myocyte_cytosol)

1383. phosphoribosylpyrophosphate synthetase
   ATP + alpha-D-Ribose 5-phosphate <=> AMP + H+ + 5-Phospho-alpha-D-ribose 1-diphosphate  (myocyte_cytosol)

1384. propionyl-CoA synthetase
   ATP + CoA + Propionate <=> AMP + Propanoyl-CoA (C3:0CoA) + Diphosphate  (myocyte_cytosol)

1385. carnitine propionyltransferase
   L-Carnitine + Propanoyl-CoA (C3:0CoA) <=> CoA + propionyl-carnitine  (myocyte_cytosol)

1386. pantothenate kinase
   ATP + (R)-Pantothenate => D-4'-Phosphopantothenate + ADP + H+  (myocyte_cytosol)

1387. inorganic diphosphatase
   H2O + Diphosphate => H+ + 2 Phosphate  (myocyte_cytosol)

1388. inorganic diphosphatase, endoplasmic reticulum
   H2O + Diphosphate => H+ + 2 Phosphate  (myocyte_endoplasmic_reticulum)

1389. inorganic pyrophosphatase
   H2O + Diphosphate => H+ + 2 Phosphate  (myocyte_mitochondrion)

1390. porphobilinogen synthase
   2 5-Amino-4-oxopentanoate => H+ + 2 H2O + Porphobilinogen  (myocyte_cytosol)

1391. hydroxymethylbilane synthase
   H2O + 4 Porphobilinogen => Hydroxymethylbilane + 4 Ammonium  (myocyte_cytosol)

1392. uroporphyrinogen-III synthase
   Hydroxymethylbilane => H2O + Uroporphyrinogen III  (myocyte_cytosol)

1393. uroporphyrinogen decarboxylase (uroporphyrinogen III)
   4 H+ + Uroporphyrinogen III => 4 CO2 + Coproporphyrinogen III  (myocyte_cytosol)

1394. coproporphyrinogen oxidase
   Coproporphyrinogen III + 2 H+ + O2 => 2 CO2 + 2 H2O + Protoporphyrinogen IX  (myocyte_cytosol)

1395. protoporphyrinogen oxidase
   1.5 O2 + Protoporphyrinogen IX => 3 H2O + Protoporphyrin  (myocyte_cytosol)

1396. proline oxidase (NAD), mitochondrial
   NAD+ + L-Proline => 1-Pyrroline-5-carboxylate + 2 H+ + NADH  (myocyte_mitochondrion)

1397. Proline dehydrogenase (m)
   FAD + L-Proline => 1-Pyrroline-5-carboxylate + FADH2 + H+  (myocyte_mitochondrion)

1398. phosphatidylserine decarboxylase, human myocyte
   H+ + 0.001 "Phosphatidylserine, human myocyte" => CO2 + 0.001 "phosphatidylethanolamine, human myocyte"  (myocyte_cytosol)

1399. sarcosine oxidase
   H2O + O2 + Sarcosine => Formaldehyde + Glycine + Hydrogen peroxide  (myocyte_peroxisome)

1400. Sarcosine dehydrogenase (m)
   FAD + H2O + Sarcosine => FADH2 + Formaldehyde + Glycine  (myocyte_mitochondrion)

1401. glycine cleavage system, mitochondrial
   Glycine + NAD+ + "5,6,7,8-Tetrahydrofolate" => CO2 + "5,10-Methylenetetrahydrofolate" + NADH + Ammonium  (myocyte_mitochondrion)

1402. methylenetetrahydrofolate dehydrogenase (NAD), mitochondrial
   "5,10-Methylenetetrahydrofolate" + NAD+ <=> "5,10-Methenyltetrahydrofolate" + NADH  (myocyte_mitochondrion)

1403. methylenetetrahydrofolate dehydrogenase (NADP), mitochondrial
   "5,10-Methylenetetrahydrofolate" + NADP+ <=> "5,10-Methenyltetrahydrofolate" + NADPH  (myocyte_mitochondrion)

1404. superoxide dismutase
   2 H+ + 2 Superoxide => Hydrogen peroxide + O2  (myocyte_cytosol)

1405. superoxide dismutase, mitochondrial
   2 H+ + 2 Superoxide => Hydrogen peroxide + O2  (myocyte_mitochondrion)

1406. Squalene synthase, endoplasmic reticulum
   2 Farnesyl diphosphate + H+ + NADPH => NADP+ + 2 Diphosphate + Squalene  (myocyte_endoplasmic_reticulum)

1407. Squalene epoxidase, endoplasmic reticular
   H+ + NADPH + O2 + Squalene => H2O + NADP+ + "(S)-Squalene-2,3-epoxide"  (myocyte_endoplasmic_reticulum)

1408. lanosterol synthase, endoplasmic reticulum
   "(S)-Squalene-2,3-epoxide" => Lanosterol  (myocyte_endoplasmic_reticulum)

1409. cytochrome P450 lanosterol 14-alpha-demethylase
   2 H+ + Lanosterol + 3 NADPH + 3 O2 => "4,4-dimethylcholesta-8,14,24-trienol" + Formate + 4 H2O + 3 NADP+  (myocyte_endoplasmic_reticulum)

1410. C-14 sterol reductase, endoplasmic reticulum
   "4,4-dimethylcholesta-8,14,24-trienol" + H+ + NADPH => "4,4-dimethylzymosterol" + NADP+  (myocyte_endoplasmic_reticulum)

1411. C-4 sterol methyl oxidase (4,4-dimethylzymosterol), endoplasmic reticulum
   "4,4-dimethylzymosterol" + 2 H+ + 3 NADPH + 3 O2 => 4-Methylzymosterol intermediate 1 + 4 H2O + 3 NADP+  (myocyte_endoplasmic_reticulum)

1412. C-3 sterol dehydrogenase NADH, (4-methylzymosterol)
   4-Methylzymosterol intermediate 1 + NAD+ => 4-Methylzymosterol intermediate 2 + CO2 + NADH  (myocyte_endoplasmic_reticulum)

1413. C-4 methyl sterol oxidase NADH
   4-Methylzymosterol intermediate 2 + NAD+ + O2 => CO2 + H+ + NADH + zymosterone  (myocyte_endoplasmic_reticulum)

1414. C-3 sterol keto reductase (zymosterol), endoplasmic reticulum
   H+ + NADPH + zymosterone => NADP+ + Zymosterol  (myocyte_endoplasmic_reticulum)

1415. cholestenol delta-isomerase
   Zymosterol <=> "5alpha-Cholesta-7,24-dien-3beta-ol"  (myocyte_endoplasmic_reticulum)

1416. Lathosterol oxidase
   "5alpha-Cholesta-7,24-dien-3beta-ol" + H+ + NADPH + O2 => 7-Dehydrodesmosterol + 2 H2O + NADP+  (myocyte_endoplasmic_reticulum)

1417. 7-dehydrocholesterol reductase
   7-Dehydrodesmosterol + H+ + NADPH => Desmosterol + NADP+  (myocyte_endoplasmic_reticulum)

1418. delta24-sterol reductase
   Desmosterol + H+ + NADPH => Cholesterol + NADP+  (myocyte_endoplasmic_reticulum)

1419. delta24-sterol reductase
   "5alpha-Cholesta-7,24-dien-3beta-ol" + H+ + NADPH => Lathosterol + NADP+  (myocyte_endoplasmic_reticulum)

1420. 3-beta-hydroxysteroid-delta(8),delta(7)-isomerase
   Zymostenol <=> Lathosterol  (myocyte_endoplasmic_reticulum)

1421. lathosterol oxidase (NAD), endoplasmic reticulum
   H+ + Lathosterol + NADH + O2 => 7-Dehydrocholesterol + 2 H2O + NAD+  (myocyte_endoplasmic_reticulum)

1422. 7-dehydrocholesterol reductase
   7-Dehydrocholesterol + H+ + NADPH => Cholesterol + NADP+  (myocyte_endoplasmic_reticulum)

1423. lathosterol oxidase (NADP), endoplasmic reticulum
   H+ + Lathosterol + NADPH + O2 => 7-Dehydrocholesterol + 2 H2O + NADP+  (myocyte_endoplasmic_reticulum)

1424. delta24-sterol reductase
   H+ + NADPH + Zymosterol => NADP+ + Zymostenol  (myocyte_endoplasmic_reticulum)

1425. C-4 methyl sterol oxidase NADPH
   4-Methylzymosterol intermediate 2 + NADP+ + O2 => CO2 + H+ + NADPH + zymosterone  (myocyte_endoplasmic_reticulum)

1426. C-3 sterol dehydrogenase NADPH, (4-methylzymosterol)
   4-Methylzymosterol intermediate 1 + NADP+ => 4-Methylzymosterol intermediate 2 + CO2 + NADPH  (myocyte_endoplasmic_reticulum)

1427. succinate dehydrogenase cytochrome b
   FADH2 + Ubiquinone-10 <=> FAD + Ubiquinol-10  (myocyte_mitochondrion)

1428. L-threonine deaminase
   L-Threonine => 2-Oxobutanoate + Ammonium  (myocyte_cytosol)

1429. L-Tryptophan:oxygen 2,3-oxidoreductase (decyclizing)
   O2 + L-Tryptophan => L-Formylkynurenine  (myocyte_cytosol)

1430. N-Formyl-L-kynurenine amidohydrolase
   H2O + L-Formylkynurenine => Formate + H+ + L-Kynurenine  (myocyte_cytosol)

1431. kynurenine 3-monooxygenase
   H+ + L-Kynurenine + NADPH + O2 <=> H2O + 3-Hydroxy-L-kynurenine + NADP+  (myocyte_cytosol)

1432. kynureninase
   H2O + 3-Hydroxy-L-kynurenine => 3-Hydroxyanthranilate + L-Alanine + H+  (myocyte_cytosol)

1433. 3-hydroxyanthranilate 3,4-dioxygenase
   3-Hydroxyanthranilate + O2 <=> 2-Amino-3-carboxymuconate semialdehyde  (myocyte_cytosol)

1434. aminocarboxymuconate-semialdehyde decarboxylase
   2-Amino-3-carboxymuconate semialdehyde + H+ => 2-Aminomuconate semialdehyde + CO2  (myocyte_cytosol)

1435. aminomuconate-semialdehyde dehydrogenase
   2-Aminomuconate semialdehyde + H2O + NAD+ => 2-Aminomuconate + 2 H+ + NADH  (myocyte_cytosol)

1436. 2-aminomuconate reductase
   2-Aminomuconate + H+ + H2O + NADPH => 2-Oxoadipate + NADP+ + Ammonium  (myocyte_cytosol)

1437. S-Formylglutathione hydrolase
   S-Formylglutathione + H2O => Formate + Reduced glutathione + H+  (adipocyte_cytosol)

1438. glutathione peridoxase
   2 Reduced glutathione + Hydrogen peroxide <=> Oxidized glutathione + 2 H2O  (adipocyte_cytosol)

1439. glutathione oxidoreductase
   Oxidized glutathione + H+ + NADPH => 2 Reduced glutathione + NADP+  (adipocyte_cytosol)

1440. S-(hydroxymethyl)glutathione synthase
   Formaldehyde + Reduced glutathione <=> S-(Hydroxymethyl)glutathione  (adipocyte_cytosol)

1441. S-(hydroxymethyl)glutathione dehydrogenase
   S-(Hydroxymethyl)glutathione + NAD+ <=> S-Formylglutathione + H+ + NADH  (adipocyte_cytosol)

1442. muscle contraction, myocyte cytosol
   Myosin-Actin-ADP-Pi => Myosin-Actin-ADP + Phosphate  (myocyte_cytosol)

1443. muscle contraction, myocyte cytosol
   Myosin-Actin-ADP => ADP + Myosin-Actin  (myocyte_cytosol)

1444. mysosin ATP binding, myocyte cytosol
   ATP + Myosin-Actin => Actin + Myosin-ATP  (myocyte_cytosol)

1445. myosin-ADP-Pi attachment, myocyte cytosol
   Actin + Myosin-ADP-Pi => Myosin-Actin-ADP-Pi  (myocyte_cytosol)

1446. myosin-ATP hydrolysis, myocyte cytosol
   H2O + Myosin-ATP => H+ + Myosin-ADP-Pi  (myocyte_cytosol)